chondroitin biosynthesis

Source: MetaCyc pathway diagram

Processes:
1. a 3-O-[β-D-GlcA-(1→3)-β-D-Gal-(1→3)-β-D-Gal-(1→4)-β-D-Xyl]-L-seryl-[protein] + UDP-N-acetyl-α-D-galactosamine => H+ + UDP + a 3-O-[β-D-GalNAc-(1→4)-β-D-GlcA-(1→3)-β-D-Gal-(1→3)-β-D-Gal-(1→4)-β-D-Xyl]-L-seryl-[protein]
   catalysed by: chondroitin sulfate N-acetylgalactosaminyltransferase 1 [Golgi membrane]; chondroitin sulfate N-acetylgalactosaminyltransferase 2 [Golgi membrane]
2. a 3-O-[β-D-GalNAc-(1→4)-β-D-GlcA-(1→3)-β-D-Gal-(1→3)-β-D-Gal-(1→4)-β-D-Xyl]-L-seryl-[protein] + UDP-α-D-glucuronate => UDP + a 3-O-[β-D-GlcA-(1→3)-β-D-GalNAc-(1→4)-β-D-GlcA-(1→3)-β-D-Gal-(1→3)-β-D-Gal-(1→4)-β-D-Xyl]-L-seryl-[protein] + H+
   catalysed by: chondroitin sulfate synthase 1 [Golgi membrane]; chondroitin sulfate synthase 3 [Golgi membrane]; chondroitin sulfate glucuronyltransferase [Golgi membrane]; chondroitin sulfate synthase 2 [Golgi membrane]
3. UDP-N-acetyl-α-D-galactosamine + a 3-O-[β-D-GlcA-(1→3)-β-D-GalNAc-(1→4)-β-D-GlcA-(1→3)-β-D-Gal-(1→3)-β-D-Gal-(1→4)-β-D-Xyl]-L-seryl-[protein] => a 3-O-[β-D-GalNAc-(1→4)-β-D-GlcA-(1→3)-β-D-GalNAc-(1→4)-β-D-GlcA-(1→3)-β-D-Gal-(1→3)-β-D-Gal-(1→4)-β-D-Xyl]-L-seryl-[protein] + UDP + H+
   catalysed by: chondroitin sulfate synthase 2 [Golgi membrane]; chondroitin sulfate N-acetylgalactosaminyltransferase 2 [Golgi membrane]; chondroitin sulfate synthase 1 [Golgi membrane]; chondroitin sulfate N-acetylgalactosaminyltransferase 1 [Golgi membrane]; chondroitin sulfate synthase 3 [Golgi membrane]
4. a 3-O-[β-D-GalNAc-(1→4)-β-D-GlcA-(1→3)-β-D-GalNAc-(1→4)-β-D-GlcA-(1→3)-β-D-Gal-(1→3)-β-D-Gal-(1→4)-β-D-Xyl]-L-seryl-[protein] => a 3-O-chondroitin-L-seryl-[protein]

Identifier: PWY-6566
